QSOX1 (quiescin Q6 sulfhydryl oxidase 1)
Signalling relations curated in SPIKE. Organism: Homo sapiens.

Interacts with: UBQLN4 (IP) [PMID 16713569]